# Tetracenomycin B1
KEGG compound C12377

[Properties]
- Formula: C20H14O6
- Exact mass: 350.0790
- Mol weight: 350.32

[Reactions]
- Tetracenomycin B3 <=> Tetracenomycin B1 (R06711)

[Pathways]
- Biosynthesis of type II polyketide products (map01057)

[Classification]
- Lipids > PK  Polyketides > PK13 Aromatic polyketides > PK1312 Other aromatic polyketides

[Cross-references]
- PubChem: 582767
- NIKKAJI: J2.783.301B
